phellodendrine
Rattus norvegicus, Comparative Toxicogenomics Database, MeSH C079418

Interactions in context:
- [geniposide co-treated with phellodendrine co-treated with magnoflorine co-treated with Chlorogenic Acid co-treated with crocin co-treated with Flavonoids co-treated with Berberine Alkaloids] inhibits the reaction [[COL2A1 protein co-treated with Freund's Adjuvant] results in decreased abundance of Amino Acids] (PMID 24709313)
- [geniposide co-treated with phellodendrine co-treated with magnoflorine co-treated with Chlorogenic Acid co-treated with crocin co-treated with Flavonoids co-treated with Berberine Alkaloids] inhibits the reaction [[COL2A1 protein co-treated with Freund's Adjuvant] results in decreased abundance of Pantothenic Acid] (PMID 24709313)
- [geniposide co-treated with phellodendrine co-treated with magnoflorine co-treated with Chlorogenic Acid co-treated with crocin co-treated with Flavonoids co-treated with Berberine Alkaloids] inhibits the reaction [[COL2A1 protein co-treated with Freund's Adjuvant] results in decreased abundance of phenylpyruvic acid] (PMID 24709313)
- [geniposide co-treated with phellodendrine co-treated with magnoflorine co-treated with Chlorogenic Acid co-treated with crocin co-treated with Flavonoids co-treated with Berberine Alkaloids] inhibits the reaction [[COL2A1 protein co-treated with Freund's Adjuvant] results in increased abundance of Allantoin] (PMID 24709313)
- [geniposide co-treated with phellodendrine co-treated with magnoflorine co-treated with Chlorogenic Acid co-treated with crocin co-treated with Flavonoids co-treated with Berberine Alkaloids] inhibits the reaction [[COL2A1 protein co-treated with Freund's Adjuvant] results in increased abundance of Amino Acids] (PMID 24709313)
- [geniposide co-treated with phellodendrine co-treated with magnoflorine co-treated with Chlorogenic Acid co-treated with crocin co-treated with Flavonoids co-treated with Berberine Alkaloids] inhibits the reaction [[COL2A1 protein co-treated with Freund's Adjuvant] results in increased abundance of Carnitine] (PMID 24709313)
- [geniposide co-treated with phellodendrine co-treated with magnoflorine co-treated with Chlorogenic Acid co-treated with crocin co-treated with Flavonoids co-treated with Berberine Alkaloids] inhibits the reaction [[COL2A1 protein co-treated with Freund's Adjuvant] results in increased abundance of Citric Acid] (PMID 24709313)
- [geniposide co-treated with phellodendrine co-treated with magnoflorine co-treated with Chlorogenic Acid co-treated with crocin co-treated with Flavonoids co-treated with Berberine Alkaloids] inhibits the reaction [[COL2A1 protein co-treated with Freund's Adjuvant] results in increased abundance of Creatine] (PMID 24709313)
- [geniposide co-treated with phellodendrine co-treated with magnoflorine co-treated with Chlorogenic Acid co-treated with crocin co-treated with Flavonoids co-treated with Berberine Alkaloids] inhibits the reaction [[COL2A1 protein co-treated with Freund's Adjuvant] results in increased abundance of Creatinine] (PMID 24709313)
- [geniposide co-treated with phellodendrine co-treated with magnoflorine co-treated with Chlorogenic Acid co-treated with crocin co-treated with Flavonoids co-treated with Berberine Alkaloids] inhibits the reaction [[COL2A1 protein co-treated with Freund's Adjuvant] results in increased abundance of phenylacetylglycine] (PMID 24709313)
- [geniposide co-treated with phellodendrine co-treated with magnoflorine co-treated with Chlorogenic Acid co-treated with crocin co-treated with Flavonoids co-treated with Berberine Alkaloids] inhibits the reaction [[COL2A1 protein co-treated with Freund's Adjuvant] results in increased abundance of Succinic Acid] (PMID 24709313)
- [geniposide co-treated with phellodendrine co-treated with magnoflorine co-treated with Chlorogenic Acid co-treated with crocin co-treated with Flavonoids co-treated with Berberine Alkaloids] inhibits the reaction [[COL2A1 protein co-treated with Freund's Adjuvant] results in increased abundance of Uric Acid] (PMID 24709313)
- [geniposide co-treated with phellodendrine co-treated with magnoflorine co-treated with Chlorogenic Acid co-treated with crocin co-treated with Flavonoids co-treated with Berberine Alkaloids] inhibits the reaction [[COL2A1 protein co-treated with Freund's Adjuvant] results in increased abundance of Uridine] (PMID 24709313)
- [geniposide co-treated with phellodendrine co-treated with magnoflorine co-treated with Chlorogenic Acid co-treated with crocin co-treated with Flavonoids co-treated with Berberine Alkaloids] inhibits the reaction [[COL2A1 protein co-treated with Freund's Adjuvant] results in increased secretion of IL1B protein] (PMID 24709313)
